5-Hydroxyconiferyl alcohol
KEGG compound C12205

Properties
- Formula: C10H12O4
- Exact mass: 196.0736
- Mol weight: 196.20

Reactions
- 5-Hydroxyconiferaldehyde + NADPH + H+ <=> 5-Hydroxyconiferyl alcohol + NADP+ (R06570, EC 1.1.1.195)
- Coniferyl alcohol + NADPH + H+ + Oxygen <=> 5-Hydroxyconiferyl alcohol + NADP+ + H2O (R06573, EC 1.14.13.-)
- 5-Hydroxyconiferyl alcohol + S-Adenosyl-L-methionine <=> Sinapyl alcohol + S-Adenosyl-L-homocysteine (R06577, EC 2.1.1.68)
- 5-Hydroxyconiferyl alcohol <=> 5-Hydroxy-guaiacyl lignin (R07443, EC 1.11.1.21, 1.11.1.7)

Pathways
- Phenylpropanoid biosynthesis (map00940)
- Biosynthesis of secondary metabolites (map01110)

Classification
- Phytochemical compounds > Phenylpropanoids > Monolignols > Sinapate derivatives

Cross-references
- CAS: 1782-47-4
- PubChem: 14351
- ChEBI: 86068
- KNApSAcK: C00007337
- J-GLOBAL: J2.011.749D J901.552C
